MNXR200658: fatty acid kinase

Reaction: a saturated fatty acid (MNXM1136773) + ATP (MNXM3) = a saturated acyl phosphate (MNXM1563099) + ADP (MNXM40333)
Not balanced or not checked.
Compounds:
- a saturated fatty acid (MNXM1136773; metacycM:Saturated-Fatty-Acids), CO2*, charge -1, SMILES [*]C(=O)[O-]
- ATP (MNXM3; chebi:30616), C10H12N5O13P3, charge -4, SMILES NC1=NC=NC2=C1N=CN2[C@@H]1O[C@H](COP(=O)([O-])OP(=O)([O-])OP(=O)([O-])[O-])[C@@H](O)[C@H]1O
- a saturated acyl phosphate (MNXM1563099; metacycM:Saturated-Acyl-Phosphates), CO5P*, charge -2, SMILES [*]C(=O)OP(=O)([O-])[O-]
- ADP (MNXM40333; chebi:456216), C10H12N5O10P2, charge -3, SMILES NC1=NC=NC2=C1N=CN2[C@@H]1O[C@H](COP(=O)([O-])OP(=O)([O-])[O-])[C@@H](O)[C@H]1O
EC numbers: 2.7.2.18 (fatty acid kinase)

The same reaction in each source database:
- MetaCyc RXN2PN2-2: ATP + a saturated fatty acid => ADP + a saturated acyl phosphate
